Amitrole
KEGG compound C11261
Also called: 3-Amino-1,2,4-triazole; Aminotriazole; 2-Amino-1,3,4-triazole

## Properties
- Formula: C2H4N4
- Exact mass: 84.0436
- Mol weight: 84.08

## Classification
- Endocrine disrupting compounds > Pesticides and herbicides > Others
- Pesticides > Pesticides > Herbicides > Others

## Cross-references
- CAS: 61-82-5
- PubChem: 13438
- ChEBI: 40036
- PDB-CCD: 3TR[PDBj]
- NIKKAJI: J2.345K
